Organism: Homo sapiens
Category: Metabolite Pathway / Drug Action

Description:
Glimepiride is a sulfonylurea drug used to treat type 2 diabetes mellitus. It acts as an ATP-sensitive potassium channel inhibitors in the beta cells of the pancreas. These ATP-sensitive potassium channels on beta cells are known as the sulfonylurea receptor 1 (SUR1) subunit. Under low glucose concentrations, SUR1 remains open, allowing for potassium ion efflux to create a -70mV membrane potential (depolarization). Normally SUR1 closes in response to high glucose concentrations, the membrane potential of the cells becomes less negative, the cell depolarizes, voltage-gated calcium channels open, calcium ions enter the cell, and the influx of intracellular calcium concentration stimulates the secretion of insulin. Glimepiride bypasses this process by DIRECTLY forcing SUR1 closed and stimulating increased insulin secretion.

Proteins:
ATP-binding cassette sub-family C member 8 (ABCC8, Q09428); Voltage-dependent P/Q-type calcium channel subunit alpha-1A (CACNA1A, O00555); Voltage-dependent L-type calcium channel subunit beta-1 (CACNB1, Q02641); Voltage-dependent calcium channel subunit alpha-2/delta-2 (CACNA2D2, Q9NY47); Solute carrier family 2, facilitated glucose transporter member 2 (SLC2A2, P11168); Insulin (INS, P01308)

Compounds and other labels in the diagram:
Adenosine triphosphate; Calcium; Conformational Change; D-Glucose; Glimepiride; Glucose; Insulin; Potassium

References:
PMID 21671119, PMID 16554811, PMID 7716548, PMID 11176968, PMID 10049321, PMID 8898206, PMID 1385409, PMID 1309651, PMID 7916667, PMID 9880589, PMID 10766861, PMID 10762351, PMID 3399500

Pathway: Glimepiride Action Pathway (SMP0124722)